5-aminopentanoate + 8 malonyl-CoA + acetyl-CoA + 13 NADPH + 20 H(+) = wortmanamide B + 8 CO2 + 13 NADP(+) + 9 CoA + 7 H2O
Rhea reaction RHEA:66812

Participants:
- 5-aminopentanoate [5-aminopentanoic acid zwitterion]: CHEBI:356010; formula C5H11NO2, charge 0; SMILES [NH3+]CCCCC(=O)[O-]
- acetyl-CoA [acetyl-CoA(4−)]: CHEBI:57288; formula C23H34N7O17P3S, charge -4; SMILES CC(=O)SCCNC(=O)CCNC(=O)[C@H](O)C(C)(C)COP(=O)([O-])OP(=O)([O-])OC[C@H]1O[C@@H](n2cnc3c(N)ncnc32)[C@H](O)[C@@H]1OP(=O)([O-])[O-]
- 8 x malonyl-CoA [malonyl-CoA(5−)]: CHEBI:57384; formula C24H33N7O19P3S, charge -5; SMILES CC(C)(COP(=O)([O-])OP(=O)([O-])OC[C@H]1O[C@@H](n2cnc3c(N)ncnc32)[C@H](O)[C@@H]1OP(=O)([O-])[O-])[C@@H](O)C(=O)NCCC(=O)NCCSC(=O)CC(=O)[O-]
- 13 x NADPH [NADPH(4−)]: CHEBI:57783; formula C21H26N7O17P3, charge -4; SMILES NC(=O)C1=CN([C@@H]2O[C@H](COP(=O)([O-])OP(=O)([O-])OC[C@H]3O[C@@H](n4cnc5c(N)ncnc54)[C@H](OP(=O)([O-])[O-])[C@@H]3O)[C@@H](O)[C@H]2O)C=CC1
- 20 x H(+) [hydron]: CHEBI:15378; formula H, charge 1; SMILES [H+]
- wortmanamide B [wortmanamide B(1−)]: CHEBI:167453; formula C23H40NO4, charge -1; SMILES C[C@@H](O)C/C=C/CCCCCCCCCC/C=C/C(=O)NCCCCC(=O)[O-]
- 8 x CO2 [carbon dioxide]: CHEBI:16526; formula CO2, charge 0; SMILES O=C=O
- 13 x NADP(+) [NADP(3−)]: CHEBI:58349; formula C21H25N7O17P3, charge -3; SMILES NC(=O)c1ccc[n+]([C@@H]2O[C@H](COP(=O)([O-])OP(=O)([O-])OC[C@H]3O[C@@H](n4cnc5c(N)ncnc54)[C@H](OP(=O)([O-])[O-])[C@@H]3O)[C@@H](O)[C@H]2O)c1
- 9 x CoA [coenzyme A(4−)]: CHEBI:57287; formula C21H32N7O16P3S, charge -4; SMILES CC(C)(COP(=O)([O-])OP(=O)([O-])OC[C@H]1O[C@@H](n2cnc3c(N)ncnc32)[C@H](O)[C@@H]1OP(=O)([O-])[O-])[C@@H](O)C(=O)NCCC(=O)NCCS
- 7 x H2O [water]: CHEBI:15377; formula H2O, charge 0; SMILES O
Reaction SMILES (left to right): [NH3+]CCCCC(=O)[O-].CC(C)(COP(=O)([O-])OP(=O)([O-])OC[C@H]1O[C@@H](N2C=NC3=C2N=CN=C3N)[C@H](O)[C@@H]1OP(=O)([O-])[O-])[C@@H](O)C(=O)NCCC(=O)NCCSC(=O)CC(=O)[O-].CC(C)(COP(=O)([O-])OP(=O)([O-])OC[C@H]1O[C@@H](N2C=NC3=C2N=CN=C3N)[C@H](O)[C@@H]1OP(=O)([O-])[O-])[C@@H](O)C(=O)NCCC(=O)NCCSC(=O)CC(=O)[O-].CC(C)(COP(=O)([O-])OP(=O)([O-])OC[C@H]1O[C@@H](N2C=NC3=C2N=CN=C3N)[C@H](O)[C@@H]1OP(=O)([O-])[O-])[C@@H](O)C(=O)NCCC(=O)NCCSC(=O)CC(=O)[O-].CC(C)(COP(=O)([O-])OP(=O)([O-])OC[C@H]1O[C@@H](N2C=NC3=C2N=CN=C3N)[C@H](O)[C@@H]1OP(=O)([O-])[O-])[C@@H](O)C(=O)NCCC(=O)NCCSC(=O)CC(=O)[O-].CC(C)(COP(=O)([O-])OP(=O)([O-])OC[C@H]1O[C@@H](N2C=NC3=C2N=CN=C3N)[C@H](O)[C@@H]1OP(=O)([O-])[O-])[C@@H](O)C(=O)NCCC(=O)NCCSC(=O)CC(=O)[O-].CC(C)(COP(=O)([O-])OP(=O)([O-])OC[C@H]1O[C@@H](N2C=NC3=C2N=CN=C3N)[C@H](O)[C@@H]1OP(=O)([O-])[O-])[C@@H](O)C(=O)NCCC(=O)NCCSC(=O)CC(=O)[O-].CC(C)(COP(=O)([O-])OP(=O)([O-])OC[C@H]1O[C@@H](N2C=NC3=C2N=CN=C3N)[C@H](O)[C@@H]1OP(=O)([O-])[O-])[C@@H](O)C(=O)NCCC(=O)NCCSC(=O)CC(=O)[O-].CC(C)(COP(=O)([O-])OP(=O)([O-])OC[C@H]1O[C@@H](N2C=NC3=C2N=CN=C3N)[C@H](O)[C@@H]1OP(=O)([O-])[O-])[C@@H](O)C(=O)NCCC(=O)NCCSC(=O)CC(=O)[O-].CC(=O)SCCNC(=O)CCNC(=O)[C@H](O)C(C)(C)COP(=O)([O-])OP(=O)([O-])OC[C@H]1O[C@@H](N2C=NC3=C2N=CN=C3N)[C@H](O)[C@@H]1OP(=O)([O-])[O-].NC(=O)C1=CN([C@@H]2O[C@H](COP(=O)([O-])OP(=O)([O-])OC[C@H]3O[C@@H](N4C=NC5=C4N=CN=C5N)[C@H](OP(=O)([O-])[O-])[C@@H]3O)[C@@H](O)[C@H]2O)C=CC1.NC(=O)C1=CN([C@@H]2O[C@H](COP(=O)([O-])OP(=O)([O-])OC[C@H]3O[C@@H](N4C=NC5=C4N=CN=C5N)[C@H](OP(=O)([O-])[O-])[C@@H]3O)[C@@H](O)[C@H]2O)C=CC1.NC(=O)C1=CN([C@@H]2O[C@H](COP(=O)([O-])OP(=O)([O-])OC[C@H]3O[C@@H](N4C=NC5=C4N=CN=C5N)[C@H](OP(=O)([O-])[O-])[C@@H]3O)[C@@H](O)[C@H]2O)C=CC1.NC(=O)C1=CN([C@@H]2O[C@H](COP(=O)([O-])OP(=O)([O-])OC[C@H]3O[C@@H](N4C=NC5=C4N=CN=C5N)[C@H](OP(=O)([O-])[O-])[C@@H]3O)[C@@H](O)[C@H]2O)C=CC1.NC(=O)C1=CN([C@@H]2O[C@H](COP(=O)([O-])OP(=O)([O-])OC[C@H]3O[C@@H](N4C=NC5=C4N=CN=C5N)[C@H](OP(=O)([O-])[O-])[C@@H]3O)[C@@H](O)[C@H]2O)C=CC1.NC(=O)C1=CN([C@@H]2O[C@H](COP(=O)([O-])OP(=O)([O-])OC[C@H]3O[C@@H](N4C=NC5=C4N=CN=C5N)[C@H](OP(=O)([O-])[O-])[C@@H]3O)[C@@H](O)[C@H]2O)C=CC1.NC(=O)C1=CN([C@@H]2O[C@H](COP(=O)([O-])OP(=O)([O-])OC[C@H]3O[C@@H](N4C=NC5=C4N=CN=C5N)[C@H](OP(=O)([O-])[O-])[C@@H]3O)[C@@H](O)[C@H]2O)C=CC1.NC(=O)C1=CN([C@@H]2O[C@H](COP(=O)([O-])OP(=O)([O-])OC[C@H]3O[C@@H](N4C=NC5=C4N=CN=C5N)[C@H](OP(=O)([O-])[O-])[C@@H]3O)[C@@H](O)[C@H]2O)C=CC1.NC(=O)C1=CN([C@@H]2O[C@H](COP(=O)([O-])OP(=O)([O-])OC[C@H]3O[C@@H](N4C=NC5=C4N=CN=C5N)[C@H](OP(=O)([O-])[O-])[C@@H]3O)[C@@H](O)[C@H]2O)C=CC1.NC(=O)C1=CN([C@@H]2O[C@H](COP(=O)([O-])OP(=O)([O-])OC[C@H]3O[C@@H](N4C=NC5=C4N=CN=C5N)[C@H](OP(=O)([O-])[O-])[C@@H]3O)[C@@H](O)[C@H]2O)C=CC1.NC(=O)C1=CN([C@@H]2O[C@H](COP(=O)([O-])OP(=O)([O-])OC[C@H]3O[C@@H](N4C=NC5=C4N=CN=C5N)[C@H](OP(=O)([O-])[O-])[C@@H]3O)[C@@H](O)[C@H]2O)C=CC1.NC(=O)C1=CN([C@@H]2O[C@H](COP(=O)([O-])OP(=O)([O-])OC[C@H]3O[C@@H](N4C=NC5=C4N=CN=C5N)[C@H](OP(=O)([O-])[O-])[C@@H]3O)[C@@H](O)[C@H]2O)C=CC1.NC(=O)C1=CN([C@@H]2O[C@H](COP(=O)([O-])OP(=O)([O-])OC[C@H]3O[C@@H](N4C=NC5=C4N=CN=C5N)[C@H](OP(=O)([O-])[O-])[C@@H]3O)[C@@H](O)[C@H]2O)C=CC1.[H+].[H+].[H+].[H+].[H+].[H+].[H+].[H+].[H+].[H+].[H+].[H+].[H+].[H+].[H+].[H+].[H+].[H+].[H+].[H+]>>C[C@@H](O)C/C=C/CCCCCCCCCC/C=C/C(=O)NCCCCC(=O)[O-].O=C=O.O=C=O.O=C=O.O=C=O.O=C=O.O=C=O.O=C=O.O=C=O.NC(=O)C1=CC=C[N+]([C@@H]2O[C@H](COP(=O)([O-])OP(=O)([O-])OC[C@H]3O[C@@H](N4C=NC5=C4N=CN=C5N)[C@H](OP(=O)([O-])[O-])[C@@H]3O)[C@@H](O)[C@H]2O)=C1.NC(=O)C1=CC=C[N+]([C@@H]2O[C@H](COP(=O)([O-])OP(=O)([O-])OC[C@H]3O[C@@H](N4C=NC5=C4N=CN=C5N)[C@H](OP(=O)([O-])[O-])[C@@H]3O)[C@@H](O)[C@H]2O)=C1.NC(=O)C1=CC=C[N+]([C@@H]2O[C@H](COP(=O)([O-])OP(=O)([O-])OC[C@H]3O[C@@H](N4C=NC5=C4N=CN=C5N)[C@H](OP(=O)([O-])[O-])[C@@H]3O)[C@@H](O)[C@H]2O)=C1.NC(=O)C1=CC=C[N+]([C@@H]2O[C@H](COP(=O)([O-])OP(=O)([O-])OC[C@H]3O[C@@H](N4C=NC5=C4N=CN=C5N)[C@H](OP(=O)([O-])[O-])[C@@H]3O)[C@@H](O)[C@H]2O)=C1.NC(=O)C1=CC=C[N+]([C@@H]2O[C@H](COP(=O)([O-])OP(=O)([O-])OC[C@H]3O[C@@H](N4C=NC5=C4N=CN=C5N)[C@H](OP(=O)([O-])[O-])[C@@H]3O)[C@@H](O)[C@H]2O)=C1.NC(=O)C1=CC=C[N+]([C@@H]2O[C@H](COP(=O)([O-])OP(=O)([O-])OC[C@H]3O[C@@H](N4C=NC5=C4N=CN=C5N)[C@H](OP(=O)([O-])[O-])[C@@H]3O)[C@@H](O)[C@H]2O)=C1.NC(=O)C1=CC=C[N+]([C@@H]2O[C@H](COP(=O)([O-])OP(=O)([O-])OC[C@H]3O[C@@H](N4C=NC5=C4N=CN=C5N)[C@H](OP(=O)([O-])[O-])[C@@H]3O)[C@@H](O)[C@H]2O)=C1.NC(=O)C1=CC=C[N+]([C@@H]2O[C@H](COP(=O)([O-])OP(=O)([O-])OC[C@H]3O[C@@H](N4C=NC5=C4N=CN=C5N)[C@H](OP(=O)([O-])[O-])[C@@H]3O)[C@@H](O)[C@H]2O)=C1.NC(=O)C1=CC=C[N+]([C@@H]2O[C@H](COP(=O)([O-])OP(=O)([O-])OC[C@H]3O[C@@H](N4C=NC5=C4N=CN=C5N)[C@H](OP(=O)([O-])[O-])[C@@H]3O)[C@@H](O)[C@H]2O)=C1.NC(=O)C1=CC=C[N+]([C@@H]2O[C@H](COP(=O)([O-])OP(=O)([O-])OC[C@H]3O[C@@H](N4C=NC5=C4N=CN=C5N)[C@H](OP(=O)([O-])[O-])[C@@H]3O)[C@@H](O)[C@H]2O)=C1.NC(=O)C1=CC=C[N+]([C@@H]2O[C@H](COP(=O)([O-])OP(=O)([O-])OC[C@H]3O[C@@H](N4C=NC5=C4N=CN=C5N)[C@H](OP(=O)([O-])[O-])[C@@H]3O)[C@@H](O)[C@H]2O)=C1.NC(=O)C1=CC=C[N+]([C@@H]2O[C@H](COP(=O)([O-])OP(=O)([O-])OC[C@H]3O[C@@H](N4C=NC5=C4N=CN=C5N)[C@H](OP(=O)([O-])[O-])[C@@H]3O)[C@@H](O)[C@H]2O)=C1.NC(=O)C1=CC=C[N+]([C@@H]2O[C@H](COP(=O)([O-])OP(=O)([O-])OC[C@H]3O[C@@H](N4C=NC5=C4N=CN=C5N)[C@H](OP(=O)([O-])[O-])[C@@H]3O)[C@@H](O)[C@H]2O)=C1.CC(C)(COP(=O)([O-])OP(=O)([O-])OC[C@H]1O[C@@H](N2C=NC3=C2N=CN=C3N)[C@H](O)[C@@H]1OP(=O)([O-])[O-])[C@@H](O)C(=O)NCCC(=O)NCCS.CC(C)(COP(=O)([O-])OP(=O)([O-])OC[C@H]1O[C@@H](N2C=NC3=C2N=CN=C3N)[C@H](O)[C@@H]1OP(=O)([O-])[O-])[C@@H](O)C(=O)NCCC(=O)NCCS.CC(C)(COP(=O)([O-])OP(=O)([O-])OC[C@H]1O[C@@H](N2C=NC3=C2N=CN=C3N)[C@H](O)[C@@H]1OP(=O)([O-])[O-])[C@@H](O)C(=O)NCCC(=O)NCCS.CC(C)(COP(=O)([O-])OP(=O)([O-])OC[C@H]1O[C@@H](N2C=NC3=C2N=CN=C3N)[C@H](O)[C@@H]1OP(=O)([O-])[O-])[C@@H](O)C(=O)NCCC(=O)NCCS.CC(C)(COP(=O)([O-])OP(=O)([O-])OC[C@H]1O[C@@H](N2C=NC3=C2N=CN=C3N)[C@H](O)[C@@H]1OP(=O)([O-])[O-])[C@@H](O)C(=O)NCCC(=O)NCCS.CC(C)(COP(=O)([O-])OP(=O)([O-])OC[C@H]1O[C@@H](N2C=NC3=C2N=CN=C3N)[C@H](O)[C@@H]1OP(=O)([O-])[O-])[C@@H](O)C(=O)NCCC(=O)NCCS.CC(C)(COP(=O)([O-])OP(=O)([O-])OC[C@H]1O[C@@H](N2C=NC3=C2N=CN=C3N)[C@H](O)[C@@H]1OP(=O)([O-])[O-])[C@@H](O)C(=O)NCCC(=O)NCCS.CC(C)(COP(=O)([O-])OP(=O)([O-])OC[C@H]1O[C@@H](N2C=NC3=C2N=CN=C3N)[C@H](O)[C@@H]1OP(=O)([O-])[O-])[C@@H](O)C(=O)NCCC(=O)NCCS.CC(C)(COP(=O)([O-])OP(=O)([O-])OC[C@H]1O[C@@H](N2C=NC3=C2N=CN=C3N)[C@H](O)[C@@H]1OP(=O)([O-])[O-])[C@@H](O)C(=O)NCCC(=O)NCCS.[H]O[H].[H]O[H].[H]O[H].[H]O[H].[H]O[H].[H]O[H].[H]O[H]
Status: approved, chemically balanced.

Enzymes curated in Swiss-Prot (1 proteins, 1 organisms):
- Talaromyces wortmannii (Penicillium wortmannii): TwmB, Polyketide synthase-nonribosomal peptide synthetase TwmB (A0A2L0P0K3; physiological direction left-to-right; experimental; PMID:29343058)

Literature: PMID:29343058
